Regulation of angiogenesis enabled by opn3 Drer
Organism: Danio rerio
Type: Gene Ontology causal activity model

Activities:
1. activity of opn3 [mutant phenotype: PMID 40164822]
   is causally upstream of or within regulation of angiogenesis [mutant phenotype: PMID 40164822]

Gene products: opn3